kuntai capsule
Mus musculus, Comparative Toxicogenomics Database, MeSH C000620717

Kuntai capsule results in increased expression of protein:
- Amh, Bcl2, Sod2 (PMID 27845267)

Kuntai capsule results in decreased expression of protein:
- Bax (PMID 27845267)

Effects on cell and tissue processes:
- kuntai capsule results in decreased apoptotic process, in Ovarian Follicle (PMID 27845267)
- kuntai capsule affects estrous cycle, in Uterus (PMID 27845267)
- kuntai capsule affects ovulation cycle process, in Uterus (PMID 27845267)
